IlvY regulon
Escherichia coli K-12 MG1655, RegulonDB 14.5

In the presence of α-acetolactate or α-acetohydroxybutyrate, the "isoleucine-valine" protein, IlvY, participates in activating a gene involved in isoleucine and valine biosynthesis. In the absence of the metabolites, it is autorepressed . IlvY binds cooperatively to two inverted repeat DNA-binding sites of 21 bp in the divergent regulatory region of the ilvY and ilvC genes for autorepression. When the inducer is bound to the IlvY-DNA complex, IlvY binding at the same DNA position activates the transcription of ilvC by inducing a conformational change in the structure of the complex that is correlated with the relief of a protein-induced bend in the DNA that enhances the recruitment of RNA polymerase . The transcription of the divergent genes ilvY and ilvC is coupled in a DNA supercoiling-dependent manner . The protein belongs to the LysR family and contains a helix-turn-helix motif for DNA binding near its N terminus .

Encoded by: ilvY
Also called: IlvY; positive regulator for ilvC
Active forms: IlvY, IlvY-(S)-2-acetolactate DNA-binding transcriptional dual regulator
Effectors that activate it: (S)-2-acetolactate
Regulator type: transcription factor
Targets: 2 genes (1 activated, 1 repressed, 0 both)
Site symmetry: inverted-repeat
Sequences: binding site in capitals, flanks in lower case

Regulated transcription units and genes:
- ilvC (promoter ilvCp, sigma70): ilvC, ketol-acid reductoisomerase (NADP+)
    activator when bound to (S)-2-acetolactate, site cgttgtgaatATATCAATTTCCGCAATaaatttcctg at -30.0 from the transcription start; confirmed evidence (a person inferred or reviewed a computer inference of sequence function based on similarity to a consensus sequence.; binding of cellular extracts; binding of purified proteins; inferred by curator; gene expression analysis; high-throughput dna affinity purification (dap) sequencing). PMID 3062177, 9556617, 34824476
    activator when bound to (S)-2-acetolactate, site cgatgttgacGTTGCAAAAATTGCAATgtgacgttgt at -61.0 from the transcription start; confirmed evidence (a person inferred or reviewed a computer inference of sequence function based on similarity to a consensus sequence.; binding of cellular extracts; binding of purified proteins; inferred by curator; gene expression analysis; high-throughput dna affinity purification (dap) sequencing). PMID 113381, 3062177, 4572709, 6783625, 9556617, 34824476
- ilvY (promoter ilvYp1, sigma70): ilvY, DNA-binding transcriptional dual regulator IlvY
    repressor, site caggaaatttATTGCGGAAATTGATATattcacaacg at -15.0 from the transcription start; confirmed evidence (a person inferred or reviewed a computer inference of sequence function based on similarity to a consensus sequence.; binding of cellular extracts; binding of purified proteins; inferred by curator; gene expression analysis; high-throughput dna affinity purification (dap) sequencing). PMID 3062177, 9556617, 34824476
    repressor, site acaacgtcacATTGCAATTTTTGCAACgtcaacatcg at 17.0 from the transcription start; confirmed evidence (a person inferred or reviewed a computer inference of sequence function based on similarity to a consensus sequence.; binding of cellular extracts; binding of purified proteins; inferred by curator; gene expression analysis; high-throughput dna affinity purification (dap) sequencing). PMID 113381, 3062177, 4572709, 6783625, 9556617, 34824476
- ilvY (promoter ilvYp2, sigma38): ilvY, DNA-binding transcriptional dual regulator IlvY
    repressor, site caggaaatttATTGCGGAAATTGATATattcacaacg at -15.0 from the transcription start; confirmed evidence (a person inferred or reviewed a computer inference of sequence function based on similarity to a consensus sequence.; binding of cellular extracts; binding of purified proteins; inferred by curator; gene expression analysis; high-throughput dna affinity purification (dap) sequencing). PMID 3062177, 9556617, 34824476
    repressor, site acaacgtcacATTGCAATTTTTGCAACgtcaacatcg at 17.0 from the transcription start; confirmed evidence (a person inferred or reviewed a computer inference of sequence function based on similarity to a consensus sequence.; binding of cellular extracts; binding of purified proteins; inferred by curator; gene expression analysis; high-throughput dna affinity purification (dap) sequencing). PMID 113381, 3062177, 4572709, 6783625, 9556617, 34824476
